MNXR174994: teichoic-acid-transporting ATPase

Reaction: H(+) (MNXM1) [side 1] + Gro-P-beta-D-ManNAc-(1->4)-alpha-D-GlcNAc-PP-Und (MNXM21147) [side 2] + ADP (MNXM40333) [side 1] + phosphate (MNXM9) [side 1] = Gro-P-beta-D-ManNAc-(1->4)-alpha-D-GlcNAc-PP-Und (MNXM21147) [side 1] + ATP (MNXM3) [side 1] + H2O (WATER) [side 1]
Mass and charge balanced. Transport between compartments.
EC numbers: 3.6.3.40 (Transferred entry: 7.5.2.4)

The same reaction in each source database:
- ModelSEED rxn18689 (teichoic-acid-transporting ATPase; 3.6.3.40-RXN.cp.metaexp.CPD-5802_CPD-5802; ATP phosphohydrolase (teichoic-acid-exporting)): H2O [inside] + ATP [inside] + prenyl-P-P-GlcNAc-ManNAc-P-Gro [inside] = ADP [inside] + Phosphate [inside] + H+ [inside] + prenyl-P-P-GlcNAc-ManNAc-P-Gro [outside]
